Reaction: (-)-pluviatolide + Flavin + 2 H2O = (-)-matairesinol + Reduced flavin + O2
Not balanced or not checked.
Compounds:
- (-)-pluviatolide (MNXM147290; chebi:90896), C20H20O6, charge 0, SMILES COC1=CC(C[C@H]2C(=O)OC[C@@H]2CC2=CC=C3OCOC3=C2)=CC=C1O
- Flavin (MNXM729101; seedM:cpd11630), C12H9N4O2*, charge 0, SMILES [*]N1C2=CC(C)=C(C)C=C2N=C2C(=O)NC(=O)N=C21
- H2O (WATER; mnx:WATER), H2O, charge 0, SMILES [H]O[H]
- (-)-matairesinol (MNXM728120; chebi:6698), C20H22O6, charge 0, SMILES COC1=CC(C[C@H]2C(=O)OC[C@@H]2CC2=CC(OC)=C(O)C=C2)=CC=C1O
- Reduced flavin (MNXM728242; seedM:cpd21035), C12H11N4O2*, charge 0, SMILES [*]N1C2=CC(C)=C(C)C=C2NC2C(=O)NC(=O)N=C21
- O2 (MNXM735438; chebi:15379), O2, charge 0, SMILES O=O

The same reaction in each source database:
- ModelSEED: O2 + Matairesinol + Reduced flavin = 2 H2O + H+ + Flavin + ((3R,4R)-4-(2H-1,3-benzodioxol-5-ylmethyl)-3-[(4-hydroxy-3-methoxyphenyl)methyl]oxolan-2-one

Names: (-)-pluviatolide synthase
EC numbers: 1.14.19.72 ((-)-pluviatolide synthase)
Source identifiers: ModelSEED rxn45933
MetaNetX MNXR186590
